Organism: Homo sapiens

Complexes listed under this subunit:
- HT_DM_Cluster479: [this subunit], INSM1, FRMD7, INSM2, FARP1 [Compleat; PMID 22036573]

Subunit: FARP2